14,15-episulfide eicosatrienoic acid
Homo sapiens, Comparative Toxicogenomics Database, MeSH C067407

Effects on cell and tissue processes:
- 14,15-episulfide eicosatrienoic acid inhibits the reaction [CYP3A4 protein results in increased positive regulation of cell population proliferation], in Hepatocytes, Cell Line (PMID 21566342)
